IVL: innate immunity interactions
Curated in InnateDB. Organism: Homo sapiens.

- ZSCAN20 interacts with IVL (physical association). anti tag coimmunoprecipitation, epithelial cell, embryonic kidney cell line, PMID 26186194